Reaction: UDP (MNXM1102128) + Cyanidin 3-O-beta-2-O-beta-glucuronosyl-6-O-malonylglucopyranoside (MNXM167485) = UDP-alpha-D-glucuronate (MNXM1104890) + cyanidin 3-O-(6-O-malonyl-beta-D-glucoside) (MNXM1368831)
Not balanced or not checked.
Compounds:
- UDP (MNXM1102128; chebi:58223), C9H11N2O12P2, charge -3, SMILES O=C1C=CN([C@@H]2O[C@H](COP(=O)([O-])OP(=O)([O-])[O-])[C@@H](O)[C@H]2O)C(=O)N1
- Cyanidin 3-O-beta-2-O-beta-glucuronosyl-6-O-malonylglucopyranoside (MNXM167485; sabiorkM:18806)
- UDP-alpha-D-glucuronate (MNXM1104890; chebi:58052), C15H19N2O18P2, charge -3, SMILES O=C1C=CN([C@@H]2O[C@H](COP(=O)([O-])OP(=O)([O-])O[C@H]3O[C@H](C(=O)[O-])[C@@H](O)[C@H](O)[C@H]3O)[C@@H](O)[C@H]2O)C(=O)N1
- cyanidin 3-O-(6-O-malonyl-beta-D-glucoside) (MNXM1368831; chebi:31442), C24H23O14, charge 1, SMILES O=C(O)CC(=O)OC[C@H]1O[C@@H](OC2=CC3=C(O)C=C(O)C=C3[O+]=C2C2=CC=C(O)C(O)=C2)[C@H](O)[C@@H](O)[C@@H]1O

The same reaction in each source database:
- SABIO-RK: UDPglucuronate + Cyanidin 3-O-(6-O-malonyl-beta-D-glucoside) = UDP + Cyanidin 3-O-beta-2-O-beta-glucuronosyl-6-O-malonylglucopyranoside

Names: glucuronosyltransferase
EC numbers: 2.4.1.17 (glucuronosyltransferase)
Source identifiers: SABIO-RK 6547
MetaNetX MNXR132787
